Kinetic measurements of one enzymatic reaction
Homo sapiens: Serine endopeptidases (EC 3.4.21).
  forward direction; rate law Michaelis-Menten; recombinant; pH 7.3, 37 °C; Km(Gln-Gly-Arg-7-Amino-4-methylcoumarin) 0.000758 ± 8e-05 M, concentration(unknown compound) 1.2e-08 M, kcat/Km(Gln-Gly-Arg-7-Amino-4-methylcoumarin) 136.7 M^-1 s^-1, kcat 0.1042 s^-1, concentration(Gln-Gly-Arg-7-Amino-4-methylcoumarin) 6e-05 to 0.003 M

Reaction: H2O + Gln-Gly-Arg-7-Amino-4-methylcoumarin <-> Gln-Gly-Arg + 7-Amino-4-methylcoumarin (SABIO-RK)